XMP biosynthesis via salvage pathway in Vibrio vulnificus (strain CMCP6)

Class: Purine metabolism

Sub-pathway: XMP from xanthine
Step 1 of 1: Xanthine-guanine phosphoribosyltransferase, gene gpt (VV1_0329), UniProt Q8DF90, EC 2.4.2.-, 2.4.2.22
  guanine + 5-phospho-alpha-D-ribose 1-diphosphate => GMP + diphosphate [RHEA:25424]
  xanthine + 5-phospho-alpha-D-ribose 1-diphosphate => XMP + diphosphate [RHEA:10800]
  hypoxanthine + 5-phospho-alpha-D-ribose 1-diphosphate => IMP + diphosphate [RHEA:17973]
  Cofactors: Mg(2+)
  Location: Cell inner membrane; Peripheral membrane protein
  Function: Purine salvage pathway enzyme that catalyzes the transfer of the ribosyl-5-phosphate group from 5-phospho-alpha-D-ribose 1-diphosphate (PRPP) to the N9 position of the 6-oxopurines guanine and xanthine to form the corresponding ribonucleotides GMP (guanosine 5'-monophosphate) and XMP (xanthosine 5'-monophosphate), with the release of PPi. To a lesser extent, also acts on hypoxanthine.
  Evidence for the pathway: by sequence model
